Proposed mechanism for CTB3 flavin-dependent monooxygenase domain
Molecular Characterization of the Cercosporin Biosynthetic Pathway in the Fungal Plant Pathogen Cercospora nicotianae. Adam G. Newman, et al. J Am Chem Soc. ;138(12):4219-4228. PMC5129747, F2

Proposed mechanism for CTB3 flavin-dependent monooxygenase domain. (a) General mechanism of p-hydroxybenzoate (17) hydroxylase family members. (b) Proposed mechanism for CTB3 catalyzed oxidative aromatic ring cleavage of toralactone (7). (c) Mechanism of MHPCO and 5PAO oxidative aromatic ring cleavage.

Possible Homo sapiens genes, matched automatically to the figure's text: BRCA2, FANCD2, PSEN1, DECR1, ADHFE1
